Organism: Escherichia coli K-12 MG1655
Source: RegulonDB 14.5
Location: 3923057-3927003, reverse strand
Promoter sequences: the transcription start is the capital letter

Genes in order:
1. asnC (b3743): DNA-binding transcriptional dual regulator AsnC
2. mioC (b3742): flavoprotein MioC
3. mnmG (b3741): 5-carboxymethylaminomethyluridine-tRNA synthase subunit MnmG
4. rsmG (b3740): 16S rRNA m7G527 methyltransferase

Transcription units:
- mnmG, rsmG, from promoter mnmGp (sigma70), start -41 from mnmG, sequence atacccaggatcccaggtctttctcaagccgacaaagttgagtagaatccacggcccgggCttcaatccattttcataccg. Strong evidence, PMID 22337945.
- mioC, from promoter mioCp, start -20 from mioC, sequence ttaatcccatacttttccacaggtagatcccaacgcgttcacagcgtacaatacgccactCttaataaaggtggcggttta; repressed by MraZ, ppGpp. Weak evidence, PMID 2427203, 2581696.
- asnC, mioC, from promoter asnCp (sigma70), start -28 from asnC, sequence tcattcaataaaaagcctaactcacttttgattcattaaaaaagaaggctaaaatagaatGaatcatcaatccgcataaga; repressed by Nac, AsnC. Strong evidence, PMID 2464126, 2864330.
- asnC, mioC, mnmG, from promoter asnCp (sigma70), start -28 from asnC, sequence tcattcaataaaaagcctaactcacttttgattcattaaaaaagaaggctaaaatagaatGaatcatcaatccgcataaga; repressed by Nac, AsnC; ends at a mapped terminator. Strong evidence, PMID 2464126, 34475859, 2864330.
- rsmG. Strong evidence, PMID 22337945.
- mnmG, rsmG, from promoter mnmGp2 (sigma38), start -41 from mnmG, sequence atacccaggatcccaggtctttctcaagccgacaaagttgagtagaatccacggcccgggCttcaatccattttcataccg; repressed by ppGpp. Strong evidence, PMID 22337945.
- asnC, from promoter asnCp (sigma70), start -28 from asnC, sequence tcattcaataaaaagcctaactcacttttgattcattaaaaaagaaggctaaaatagaatGaatcatcaatccgcataaga; repressed by Nac, AsnC. Strong evidence, PMID 2464126, 11814655, 2864330.

Operon: asnC-mioC-mnmG
